Predicted human protein complexes, hu.MAP 2.0, confidence level 4 of 5 (1 is the highest)

Complex 03666: FAM114A2, KIR3DL2, PDLIM4
Complex 03668: SOWAHC, DIAPH1
Complex 03670: ZC3H15, LRRC41, NTMT1, POLA1, ETF1, DRG1
Complex 03672: GPATCH1, CWF19L2, CCDC12, ZNF830, CACTIN, CRNKL1, CWC15, DHX35, BUD31, RAB43, BCAS2, PLRG1, CDC40, RBM22, DHX8, SYF2, USB1, ISY1, SLU7, ESS2, XAB2, SNW1, PPIE, AQR
Complex 03674: ATG16L1, ATG10, ATG12, ATG7, ATG3, ATG5
Complex 03677: NDUFAF2, TOPBP1, CBLN4
Complex 03678: FAM9A, NAF1
Complex 03681: H4C1;H4C2;H4C3;H4C4;H4C5;H4C6;H4C8;H4C9;H4C11;H4C12;H4C13;H4C14;H4C15;H4C16, ATP1A4, CHAF1A, ATRX, DAXX
Complex 03682: CTNNBIP1, GSTK1, TK2
Complex 03697: SUSD4, MAPK3, MAPK1, DHPS
Complex 03702: UBE2E2, RNF25
Complex 03709: H2AC21, H2BC17, H2AX
Complex 03712: ZNF410, RFPL1, RFPL2, RFPL3, IDO2
Complex 03717: ARHGAP19, CLSTN1, CILP2, DEFA5, GLCE
Complex 03718: NR2C2AP, RANGRF, N4BP1, SGCZ, SP3
Complex 03722: CCDC74B, REX1BD, PSMD10, PSMD11, PSMD14, PSMD13, PSMD12, PSMC4, PSMD7, PSMC5, PSMB4, PSMD4, PSMD2, PSMC2, PSMD8, PSMD9, PAAF1, PSMC3, ADRM1, PSMC1, PSMD6, PSMD3, UCHL5, PSMC6, PSMD1, PSMD5
Complex 03724: PPP1R8, PRDX2, EEF2, SF1
Complex 03726: FBXL8, SNAI1, SCRT1, EGR2
Complex 03730: CREB3L2, CREB3L1
Complex 03731: ITPRIPL1, GPR183, ORMDL2, SMDT1, SDC4
Complex 03733: CDK5RAP3, DDRGK1, BICD2, UFL1
Complex 03744: ZBTB18, ATXN1, ZBTB3, CIC
Complex 03747: DCAF10, NPHP3, SNX11
Complex 03750: GNB2, GNB5, RGS9, RGS6, PDCL
Complex 03753: TM4SF18, TMEM65
Complex 03757: DHX32, GDF11, LIPH, TTMP
Complex 03758: SLC41A1, SLC35A5, RHOB
Complex 03759: ZNF324B, ZNF253, ZNF324, ZNF528, ZNF12
Complex 03760: RTN4IP1, PCYOX1, ENTPD4, RRAGB, BLVRA
Complex 03762: BTBD10, CDC20, BUB1B, BUB3, BUB1, ADAR
Complex 03763: C4orf3, DEGS1, PANX1
Complex 03769: RELL1, OXSR1
Complex 03771: ARPP19, PTBP1, UBL4A, TRMT5, GET4, GET3, BAG6
Complex 03787: C11orf68, SZRD1, LARP6, STRAP, RIPK2
Complex 03789: MGAT4A, WASHC3, ATG13, ULK1, WASH3P
Complex 03793: LDLRAP1, NLN
Complex 03796: RABGGTA, RAB22A, RAB31, RAB6B, TRIM4, RAB9A, CHML, CHM
Complex 03798: PDE10A, CSN1S1
Complex 03800: DPY30, KANK4, TXN2, TLN2, TLN1
Complex 03802: TSPYL1, TSPYL2, NAP1L3, TSPYL6